Automatic matches of the figure's words to Homo sapiens gene names (unchecked): PCNA, CCND1, SMAD3, MMP2, MMP13, CDH1, CDH2

Caption: Model of GluOC functions in the growth and migration of MDA-MB-231 cells. By stimulating the TGF-β/SMAD3 pathway, GluOC accelerates the growth and migration of MDA-MB-231 cells
Paper: Uncarboxylated osteocalcin promotes proliferation and metastasis of MDA-MB-231 cells through TGF-β/SMAD3 signaling pathway. Jiaojiao Xu, et al. BMC Mol Cell Biol. 2022;23:18. PMC9003967, F11
Pathway figure: Uncarboxylated osteocalcin promotes proliferation and metastasis of MDA-MB-231 cells through TGFB/SMAD3 signaling pathway
